Ortholog: cyclohexane-1-carboxylate 4-trans-hydroxylase
KEGG ortholog K27672
Symbol: chcAa
EC: 1.14.15.40

Reactions catalysed
* Cyclohexane-1-carboxylate + 2 Reduced ferredoxin + Oxygen + 2 H+ <=> trans-4-Hydroxycyclohexanecarboxylate + 2 Oxidized ferredoxin + H2O (R13327)

Pathways
* Benzoate degradation (map00362)
* Microbial metabolism in diverse environments (map01120)

Functional classification
* Enzymes > 1. Oxidoreductases > 1.14  Acting on paired donors, with incorporation or reduction of molecular oxygen > 1.14.15  With reduced iron-sulfur protein as one donor, and incorporation of one atom of oxygen into the other donor > 1.14.15.40  cyclohexane-1-carboxylate 4-trans-hydroxylase

Cross-references
* COG: COG2124

References
* Yamamoto T et al. Identification and characterization of a chc gene cluster responsible for the aromatization pathway of cyclohexanecarboxylate degradation in Sinomonas cyclohexanicum ATCC 51369. J Biosci Bioeng 132:621-629 (2021) doi:10.1016/j.jbiosc.2021.08.013
